Pathway figure: Proposed bioconversion pathways of (A) digalloyl glucose and catechin gallate, (B) chlorogenic acid, and (C) prunin and phlorizin
Paper: Metabolomic Comparison of Guava (Psidium guajava L.) Leaf Extracts Fermented by Limosilactobacillus fermentum and Lactiplantibacillus plantarum and Their Antioxidant and Antiglycation Activities. Bo-Gyu Jun, et al. Nutrients. 2024 Mar;16(6). PMC10974377, F4

Caption: Proposed bioconversion pathways of (A) digalloyl glucose and catechin gallate, (B) chlorogenic acid, and (C) prunin and phlorizin. The selected compounds among the guava-derived metabolites are compared the their relative contents in NFG, LFG, and LPG in the groups supplemented with 0%, 0.5%, and 2% of the guava leaf extract. The Y-axis of the graph represents peak areas of respective metabolites. Black text indicates a decrease in metabolites by fermentation with L. fermentum and L. plantarum. Green text indicates an increase in metabolite with LFG alone. Orange text indicates an increase in metabolites with LPG alone. Different letters indicate significant differences based on Duncan’s multiple-range test. (0%: 0% guava leaf group; 0.5%: 0.5% guava leaf group; 2%: 2% guava leaf group; : non-fermented (NFG); : fermented by L. fermentum (LFG); : fermented by L. plantarum (LPG))
